Oxolinic acid
KEGG compound C11342

Properties
- Formula: C13H11NO5
- Exact mass: 261.0637
- Mol weight: 261.23

Classification
- Pesticides > Pesticides > Fungicides > Quinone fungicides

Comment
- Same as: D02301

Cross-references
- CAS: 14698-29-4
- PubChem: 13517
- PDB-CCD: OXI[PDBj]
- NIKKAJI: J8.514F
